MNXR179175: aminopeptidase (ala-leu)

Reaction: L-alanine + L-leucine = L-ala-L-leu + H2O
Not balanced or not checked.

The same reaction in each source database:
- ModelSEED rxn30240 (aminopeptidase (ala-leu); AMPEPAL): H2O + L-ala-L-leu = L-Alanine + L-Leucine
